Organism: Escherichia coli (strain SMS-3-5 / SECEC)

Sub-pathway: CTP from UDP
Step 2 of 2: CTP synthase, gene pyrG (EcSMS35_2918), UniProt B1LQB3, EC 6.3.4.2
  UTP + L-glutamine + ATP + H2O = CTP + L-glutamate + ADP + phosphate + 2 H(+) [RHEA:26426]
  L-glutamine + H2O = L-glutamate + NH4(+) [RHEA:15889]
  UTP + NH4(+) + ATP = CTP + ADP + phosphate + 2 H(+) [RHEA:16597]
  Regulation: Allosterically activated by GTP, when glutamine is the substrate; GTP has no effect on the reaction when ammonia is the substrate. The allosteric effector GTP functions by stabilizing the protein conformation that binds the tetrahedral intermediate(s) formed during glutamine hydrolysis. Inhibited by the product CTP, via allosteric rather than competitive inhibition.
  Evidence for the pathway: by sequence model

Pathway: CTP biosynthesis via de novo pathway (pyrimidine metabolism) in Escherichia coli (strain SMS-3-5 / SECEC).
